GlycolysisGluconeogenesis in Lactococcus lactis
Subsystem of Flahaut2013 - Genome-scale metabolic model of L.lactis (MG1363) (BioModels MODEL1310300000), a genome-scale metabolic model of Lactococcus lactis. It holds 10 reactions and 13 genes.

- ATP + D Fructose 1 phosphate => ADP + D Fructose 1 6 bisphosphate + H in the cytoplasm. fructose 1 phosphate kinase, encoded by llmg_1569.
- D Fructose 1 6 bisphosphate <=> Dihydroxyacetone_phosphate + Glyceraldehyde 3 phosphate in the cytoplasm. fructose bisphosphate aldolase (EC 4.1.2.13), encoded by llmg_2167.
- Dihydroxyacetone_phosphate <=> Glyceraldehyde 3 phosphate in the cytoplasm. triose phosphate isomerase (EC 5.3.1.1), encoded by llmg_1424.
- Glyceraldehyde 3 phosphate + NAD+ + Phosphate <=> 3 Phospho D glyceroyl phosphate + H + Nicotinamide adenine dinucleotide reduced in the cytoplasm. glyceraldehyde 3 phosphate dehydrogenase NAD (EC 1.2.1.12, 1.2.1.59), encoded by llmg_0530 or llmg_2539.
- 3 Phospho D glyceroyl phosphate + ADP <=> 3 Phospho D glycerate + ATP in the cytoplasm. phosphoglycerate kinase (EC 2.7.2.3), encoded by llmg_0253.
- 3 Phospho D glycerate <=> D Glycerate 2 phosphate in the cytoplasm. phosphoglycerate mutase (EC 5.4.2.1, 5.4.2.11, 5.4.2.12), encoded by llmg_0355 or llmg_1923 or llmg_1579.
- D Glycerate 2 phosphate <=> H2O + Phosphoenolpyruvate in the cytoplasm. enolase (EC 4.2.1.11), encoded by llmg_0617.
- D Fructose 1 6 bisphosphate + H2O => D Fructose 6 phosphate + Phosphate in the cytoplasm. fructose bisphosphatase (EC 3.1.3.11), encoded by llmg_0264.
- ATP + D Fructose 6 phosphate => ADP + D Fructose 1 6 bisphosphate + H in the cytoplasm. phosphofructokinase (EC 2.7.1.11), encoded by llmg_1118.
- D Glucose 6 phosphate <=> D Fructose 6 phosphate in the cytoplasm. glucose 6 phosphate isomerase (EC 5.3.1.9), encoded by llmg_2448.

Genes: llmg_0617, llmg_1569, llmg_2167, llmg_0264, llmg_0530, llmg_2539, llmg_1118, llmg_2448, llmg_0253, llmg_0355, llmg_1923, llmg_1579, llmg_1424